The DAP/lys anabolic pathways
L,L-diaminopimelate aminotransferase (DapL): a putative target for the development of narrow-spectrum antibacterial compounds. Alexander J. Triassi, et al. Front Microbiol. 2014;5:509. PMC4176475, F1

The DAP/lys anabolic pathways. (A) The synthesis of THDP from aspartate, (B) the acyl pathways, (C) the Ddh pathway, and (D) the DapL pathway. The abbreviations of the enzymes in addition to the enzymes reaction definitions are listed in Table .

Candidate Homo sapiens genes, from OCR of the figure and alias matching: AKR1C1
